MNXR201563: reaction in the MetaNetX namespace

Reaction: 2 Na(+) (MNXM27) [side 1] + androsterone 3alpha-sulfate (MNXM42074) [side 1] = 2 Na(+) (MNXM27) [side 2] + androsterone 3alpha-sulfate (MNXM42074) [side 2]
Mass and charge balanced. Transport between compartments.
Compounds:
- Na(+) (MNXM27; chebi:29101), Na, charge 1, SMILES [Na+]
- androsterone 3alpha-sulfate (MNXM42074; chebi:133003), C19H29O5S, charge -1, SMILES C[C@]12CC[C@@H](OS(=O)(=O)[O-])C[C@@H]1CC[C@@H]1[C@@H]2CC[C@]2(C)C(=O)CC[C@@H]12

The same reaction in each source database:
- Rhea 71351: androsterone 3alpha-sulfate(out) + 2 Na(+)(out) = androsterone 3alpha-sulfate(in) + 2 Na(+)(in)
